MNXR164948: [histone H4]-lysine(20) N-methyltransferase

Reaction: a [histone H4]-L-lysine-20 (MNXM1089758) + S-adenosyl-L-methionine (MNXM1363767) = a [histone H4] N6-methyl-L-lysine-20 (MNXM1089759) + S-adenosyl-L-homocysteine (MNXM1102167) + H(+) (MNXM1)
Mass and charge balanced.
Compounds:
- a [histone H4]-L-lysine-20 (MNXM1089758; metacycM:Histone-H4-K20), C6H13N2O*2, charge 1, SMILES [*]N[C@@H](CCCC[NH3+])C([*])=O
- S-adenosyl-L-methionine (MNXM1363767; chebi:59789), C15H23N6O5S, charge 1, SMILES C[S+](CC[C@H]([NH3+])C(=O)[O-])C[C@H]1O[C@@H](N2C=NC3=C2N=CN=C3N)[C@H](O)[C@@H]1O
- a [histone H4] N6-methyl-L-lysine-20 (MNXM1089759; metacycM:Histone-H4-K20m1), C7H15N2O*2, charge 1, SMILES [*]N[C@@H](CCCC[NH2+]C)C([*])=O
- S-adenosyl-L-homocysteine (MNXM1102167; chebi:57856), C14H20N6O5S, charge 0, SMILES NC1=NC=NC2=C1N=CN2[C@@H]1O[C@H](CSCC[C@H]([NH3+])C(=O)[O-])[C@@H](O)[C@H]1O
- H(+) (MNXM1; mnx:PROTON), H, charge 1, SMILES [H+]
EC numbers: 2.1.1.361 ([histone H4]-lysine(20) N-methyltransferase)

The same reaction in each source database:
- MetaCyc RXN-20603: S-adenosyl-L-methionine + a [histone H4]-L-lysine-20 => S-adenosyl-L-homocysteine + a [histone H4] N6-methyl-L-lysine-20 + H+
